Reaction: NADH + a 3-oxo-Delta(5)-steroid = a 3beta-hydroxy-Delta(5)-steroid + NAD(+)
Not balanced or not checked.
Compounds:
- NADH (MNXM10; chebi:57945), C21H27N7O14P2, charge -2, SMILES NC(=O)C1=CN([C@@H]2O[C@H](COP(=O)([O-])OP(=O)([O-])OC[C@H]3O[C@@H](N4C=NC5=C4N=CN=C5N)[C@H](O)[C@@H]3O)[C@@H](O)[C@H]2O)C=CC1
- a 3-oxo-Delta(5)-steroid (MNXM734926; chebi:47907), C19H27O*, charge 0, SMILES [*]C1CCC2C3CC=C4CC(=O)CCC4(C)C3CCC12C
- a 3beta-hydroxy-Delta(5)-steroid (MNXM740485; chebi:1722), C19H29O*, charge 0, SMILES [*]C1CCC2C3CC=C4C[C@@H](O)CCC4(C)C3CCC12C
- NAD(+) (MNXM8; chebi:57540), C21H26N7O14P2, charge -1, SMILES NC(=O)C1=CC=C[N+]([C@@H]2O[C@H](COP(=O)([O-])OP(=O)([O-])OC[C@H]3O[C@@H](N4C=NC5=C4N=CN=C5N)[C@H](O)[C@@H]3O)[C@@H](O)[C@H]2O)=C1

The same reaction in each source database:
- MetaCyc: a 3beta-hydroxy-delta5-steroid + NAD+ <=> a 3-oxo-delta5-steroid + NADH + H+
- Rhea: a 3beta-hydroxy-Delta(5)-steroid + NAD(+) = a 3-oxo-Delta(5)-steroid + NADH + H(+)
- ModelSEED: NAD + 3b-hydroxy-D5-steroids = NADH + H+ + 3-oxo-D5-steroids

Names: 3beta-hydroxy-delta5-C27-steroid dehydrogenase/isomerase; 1.1.1.145-RXN.c; 3beta-HSDH; 3beta-hydroxy steroid dehydrogenase/isomerase; 3beta-hydroxy-5-ene steroid dehydrogenase; 3beta-hydroxy-5-ene-steroid dehydrogenase; 3beta-hydroxy-5-ene-steroid oxidoreductase; 3beta-hydroxy-delta5-C27-steroid oxidoreductase; 3beta-hydroxy-delta5-steroid dehydrogenase; 3beta-hydroxy-delta5-steroid:NAD+ 3-oxidoreductase; 5-ene-3-beta-hydroxysteroid dehydrogenase; delta5-3beta-hydroxysteroid dehydrogenase; progesterone reductase; steroid-delta5-3beta-ol dehydrogenase; 1.1.1.145-RXN.d; 1.1.1.145-RXN.e; 1.1.1.145-RXN.n; 1.1.1.145-RXN.r; 3beta-hydroxy-Delta(5)-steroid dehydrogenase
EC numbers: 1.1.1.145 (3beta-hydroxy-Delta(5)-steroid dehydrogenase)
Source identifiers: MetaCyc 1.1.1.145-RXN, Rhea 24076, ModelSEED rxn16856, ModelSEED rxn37865, ModelSEED rxn37866, ModelSEED rxn37867, ModelSEED rxn37868
MetaNetX MNXR148054
